MNXR174227: 3'-dehydrosucrose 3'-dehydroglucohydrolase

Reaction: D-fructose + 3-dehydro-D-glucose = 3-dehydro-alpha-D-glucosyl beta-D-fructofuranoside + H2O
Mass and charge balanced.
EC numbers: 3.2.1.-; 3.2.1.218 (alpha-3'-ketoglucosidase)

The same reaction in each source database:
- KEGG R13128 (3'-dehydrosucrose 3'-dehydroglucohydrolase): 3-Ketosucrose + H2O <=> 3-Dehydro-D-glucopyranose + D-Fructose
- Rhea 78715: 3-dehydro-alpha-D-glucosyl beta-D-fructofuranoside + H2O = 3-dehydro-D-glucose + D-fructose
- ModelSEED rxn17760 (3-KETOGLUCOSIDASE-RXN.c): H2O + 3-Ketosucrose = C10906 + 3-dehydro-alpha-D-glucose
